Pathway: N-acetylmuramate degradation
Organism: Thermosynechococcus vestitus (strain NIES-2133 / IAM M-273 / BP-1)

Class: Amino-sugar metabolism

Member: N-acetylmuramic acid 6-phosphate etherase, gene murQ (tlr1171), UniProt Q8DJQ1, EC 4.2.1.126
  N-acetyl-D-muramate 6-phosphate + H2O = N-acetyl-D-glucosamine 6-phosphate + (R)-lactate [RHEA:26410]
  Evidence for the pathway: by sequence model
